smg6 (ZFIN:ZDB-GENE-081107-52)
GO-CAM causal activity model. Organism: Danio rerio.

Annotated activities:
- smg6 acts causally upstream of or within nuclear-transcribed mRNA catabolic process, nonsense-mediated decay [PMID 19414594]
- smg6 acts causally upstream of or within chordate embryonic development [PMID 19414594]